Regulon: MleR regulon
Species: Lactobacillus brevis ATCC 367
Database: RegPrecise 3
Biological process: Malate utilization
Effector: L-malate
Regulator family: LysR
Regulator locus tag: LVIS_2204
Regulog: MleR - Lactobacillaceae
Regulator type: Transcription factor
Regulation mode: activator
Size: 3 genes in 2 operons
Method: comparative genomics reconstruction; positions are relative to the first gene's start codon

Regulated operons:
Operon mleR
  Site: TATAAAATTATTTTATA at -52 (score 6)
  mleR (LVIS_2204): Malate utilization transcrtional regulator MleR, LysR family
Operon mleS-mleP
  Site: TATAAAATAATTTTATA at -103 (score 6)
  mleS (LVIS_2203): Malolactic enzyme
  mleP (LVIS_2202): L-malate permease
